Type: protein
Organism: Homo sapiens

Curated causal relations that act on it:
1. ACVR2A (Activin receptor type-2A) up-regulates [this protein] by binding.
  Evidence (PMID 9748228; Homo sapiens): The major bmp7 type i receptor observed was alk2,
2. AMHR2 (Anti-Muellerian hormone type-2 receptor) up-regulates [this protein] by binding.
  Evidence (PMID 14746809; Homo sapiens): See table2
3. BMP7 (Bone morphogenetic protein 7) up-regulates [this protein] by binding; target in [this protein]/BMPR2.
  Evidence (PMID 11282024; Mus musculus, C2C12 cell): Bmp-4 and gdf-5 are known to bind to activin receptor-like kinase 3 (alk-3) and/or alk-6 (also termed bmp type ia and type ib receptors, respectively), whereas bmp-6 and bmp-7 preferentially bind to alk-2
4. BMPR2 (Bone morphogenetic protein receptor type-2) up-regulates [this protein] by binding.
  Evidence (PMID 7791754; Homo sapiens): Bmpr-ii is a transmembrane serine/threonine kinase that binds bmp-2 and bmp-7 in association with multiple type i receptors, including bmpr-ia/brk1, bmpr-ib, and actr-i, which is also an activin type i receptor.
5. TGFBR1 (TGF-beta receptor type-1) up-regulates the activity of [this protein] by phosphorylation.
  Evidence (PMID 29376829; Homo sapiens): This directly demonstrates that TGFBR1 can activate [this protein] in vivo. We show that in response to TGF-β, TGFBRI phosphorylates and activates [this protein], which phosphorylates SMAD1/5.
6. 4-[6-[4-(1-piperazinyl)phenyl]-3-pyrazolo[1,5-a]pyrimidinyl]quinoline (chemical) down-regulates [this protein] by chemical inhibition.
  Evidence (Other; Homo sapiens; Selleck)

Regulated entity: ACVR1
Identifier: Q04771
Protein name: Activin receptor type-1